DMSeP-amine (cpd24009) in ModelSEED biochemistry

formula C5H15NSe, charge 2, mass 167.0; SMILES C[Se+](C)CCC[NH3+]; InChIKey BEZWFOOGYOXQPU-UHFFFAOYSA-O

Synonyms: dimethylselenopropanoate-amine; dimethylselenopropionate-amine

MetaCyc CPD-13719

Formed in:
- H+ + Se-Methylselenomethionine => CO2 + DMSeP-amine (rxn23137)
Consumed in:
- H2O + O2 + DMSeP-amine <=> NH3 + H2O2 + 3-dimethylselenopropionaldehyde (rxn23138)